Pathway figure: The L-glucose/L-galactose catabolic pathway of LG18
Paper: A dual L-glucose/L-galactose catabolic pathway in Luteolibacter species strain LG18. Masashi Yachida, et al. J Bacteriol. 2025 Nov;207(11). PMC12632266, F1

Caption: Model of the L-glucose/L-galactose catabolic pathway of LG18. The LG18 pathway and the related 43P pathway are shown in red and blue, respectively
